Tumor Microenvironment Features and Chemoresistance in Pancreatic Ductal Adenocarcinoma: Insights into Targeting Physicochemical Barriers and Metabolism as Therapeutic Approaches
Tumor Microenvironment Features and Chemoresistance in Pancreatic Ductal Adenocarcinoma: Insights into Targeting Physicochemical Barriers and Metabolism as Therapeutic Approaches. Tiago M. A. Carvalho, et al. Cancers (Basel). 2021 Dec;13(23):6135. PMC8657427, F7

Schematic representation of the discussed metabolic pathways in PDAC. The glycolytic pathway (yellow shade), glutaminolysis (orange shade), and the fatty acid metabolism (blue shade) are represented. The enzymes and transporters (bold) are the key intermediated targets which can be envisaged for new promising therapeutic strategies. Dashed arrows indicate more reactions not explored in the review. Legend: glucose transporters (GLUT1 and GLUT3), hexokinase (HK), phosphofructokinase 1 (PFK1), pyruvate dehydrogenase (PHD), lactate dehydrogenase (LDH), monocarboxylate transporters (MCT4 and MCT1), fatty acid transporter CD36, fatty-acid synthase (FASN), acetyl-CoA carboxylase (ACC), carnitine palmitoyl transferase (CPT), citrate synthetase (CS), ASCT2 (glutamine transporter) and glutaminase (GLS).

Candidate Homo sapiens genes, from OCR of the figure and alias matching: CS, GLS, ACY1, FASN, CD36
Candidate Mus musculus genes, from OCR of the figure and alias matching: Hk, Cs, Gls, Acy1, Fasn, Acc, Cd36
